ModelSEED biochemistry: compounds

1-[(9S,10R)-epoxy-octadecanoyl]-sn-glycero-3-phosphocholine (cpd37394): formula C26H52NO8P, charge 0; SMILES CCCCCCCC[C@H]1O[C@H]1CCCCCCCC(=O)OC[C@@H](O)COP(=O)([O-])OCC[N+](C)(C)C; InChIKey UURNKRUZAWHJOR-SDHSZQHLSA-N; synonyms (2R)-2-hydroxy-3-({8-[(2S,3R)-3-octyloxiran-2-yl]octanoyl}oxy)propyl 2-(trimethylazaniumyl)ethyl phosphate; 1-[(9S,10R)-epoxyoctadecanoyl]-sn-glycero-3-phosphocholine; 1-[(9S,10R)-epoxystearoyl]-sn-glycero-3-phosphocholine; 1-[(9S,10R)-octadecanoyl]-sn-glycero-3-phosphocholine; ChEBI 132278; reaction: O2 + 1-Oleoylglycerophosphocholine + reduced [NADPH--hemoprotein reductase] <=> H2O + H+ + 1-[(9S,10R)-epoxy-octadecanoyl]-sn-glycero-3-phosphocholine + oxidized [NADPH--hemoprotein reductase] (rxn52937)
1-[(9R,10S)-epoxy-octadecanoyl]-sn-glycero-3-phosphocholine (cpd37395): formula C26H52NO8P, charge 0; SMILES CCCCCCCC[C@@H]1O[C@@H]1CCCCCCCC(=O)OC[C@@H](O)COP(=O)([O-])OCC[N+](C)(C)C; InChIKey UURNKRUZAWHJOR-DSNGMDLFSA-N; synonyms (2R)-2-hydroxy-3-({8-[(2R,3S)-3-octyloxiran-2-yl]octanoyl}oxy)propyl 2-(trimethylazaniumyl)ethyl phosphate; 1-O-[(9R,10S)-epoxyoctadecanoyl]-sn-glycero-3-phosphocholine; 1-[(9R,10S)-epoxyoctadecanoyl]-sn-glycero-3-phosphocholine; 1-[(9R,10S)-epoxystearoyl]-sn-glycero-3-phosphocholine; ChEBI 132280; reaction: O2 + 1-Oleoylglycerophosphocholine + reduced [NADPH--hemoprotein reductase] <=> H2O + H+ + 1-[(9R,10S)-epoxy-octadecanoyl]-sn-glycero-3-phosphocholine + oxidized [NADPH--hemoprotein reductase] (rxn52936)
1-[8-hydroxy-(9Z)-octadecenoyl]-sn-glycero-3-phosphocholine (cpd37396): formula C26H52NO8P, charge 0; SMILES CCCCCCCC/C=C\C(O)CCCCCCC(=O)OC[C@@H](O)COP(=O)([O-])OCC[N+](C)(C)C; InChIKey LXMIXPWDURHZGB-SQRAKKIQSA-N; synonyms (2R)-2-hydroxy-3-{[(9Z)-8-hydroxyoctadec-9-enoyl]oxy}propyl 2-(trimethylazaniumyl)ethyl phosphate; 1-(8-hydroxyoleoyl)-sn-glycero-3-phosphocholine; 1-O-[(9Z)-8-hydroxyoctadecenoyl]-sn-glycero-3-phosphocholine; 1-[(9Z)-8-hydroxyoctadecenoyl]-sn-glycero-3-phosphocholine; ChEBI 132285; reaction: O2 + 1-Oleoylglycerophosphocholine + reduced [NADPH--hemoprotein reductase] <=> H2O + H+ + 1-[8-hydroxy-(9Z)-octadecenoyl]-sn-glycero-3-phosphocholine + oxidized [NADPH--hemoprotein reductase] (rxn52938)
1-[11-hydroxy-(9Z)-octadecenoyl]-sn-glycero-3-phosphocholine (cpd37397): formula C26H52NO8P, charge 0; SMILES CCCCCCCC(O)/C=C\CCCCCCCC(=O)OC[C@@H](O)COP(=O)([O-])OCC[N+](C)(C)C; InChIKey AWUQKIQOTXHCGE-VVBBKONWSA-N; synonyms (2R)-2-hydroxy-3-{[(9Z)-11-hydroxyoctadec-9-enoyl]oxy}propyl 2-(trimethylazaniumyl)ethyl phosphate; 1-(11-hydroxyoleoyl)-sn-glycero-3-phosphocholine; 1-O-[(9Z)-11-hydroxyoctadecenoyl]-sn-glycero-3-phosphocholine; 1-[(9Z)-11-hydroxyoctadecenoyl]-sn-glycero-3-phosphocholine; ChEBI 132286; reaction: O2 + 1-Oleoylglycerophosphocholine + reduced [NADPH--hemoprotein reductase] <=> H2O + H+ + 1-[11-hydroxy-(9Z)-octadecenoyl]-sn-glycero-3-phosphocholine + oxidized [NADPH--hemoprotein reductase] (rxn52939)
O-(S-[2S,4S,6S]-2,4,6-trimethyl-very-long-chain fatty acyl-pantetheine-4'-phosphoryl)serine residue (cpd37398): formula C24H43N3O9PR3S, charge 0; SMILES *C[C@H](C)C[C@H](C)C[C@H](C)C(=O)SCCNC(=O)CCNC(=O)[C@H](O)C(C)(C)COP(=O)([O-])OC[C@H]([NH2+]*)C(*)=O; ChEBI 132361
1,1'-dihydroxy-3,4-didehydro-1,2-dihydrolycopene (cpd37399): formula C40H58O2, charge 0; SMILES CC(/C=C/C=C(C)/C=C/C=C(C)/C=C/CC(C)(C)O)=C\C=C\C=C(C)\C=C\C=C(C)\C=C\C=C(/C)CCCC(C)(C)O; InChIKey NJDYXCXZPKNDPR-ABMRICDRSA-N; synonyms (3E)-3,4-didehydro-1,1',2,2'-tetrahydro-psi,psi-carotene-1,1'-diol; 1,1'-(OH)2-3,4-Didehydrolycopene; ChEBI 132450; reaction: 1,1'-Dihydroxy-1,1',2,2'-tetrahydrolycopene + Sulfur-Acceptors <=> 2 H+ + Donor-H2 + 1,1'-dihydroxy-3,4-didehydro-1,2-dihydrolycopene (rxn54663)
an anilide (cpd37400): formula C7H6NOR, charge 0; SMILES *C(=O)Nc1ccccc1; synonyms N-phenyl amide; N-phenyl amides; ChEBI 13248; reaction: H2O + an anilide <=> Aniline + a carboxylate (rxn49339)
an N(4)-(oligosaccharide-(1->4)-N-acetyl-beta-D-glucosaminyl-(1->4)-N-acetyl-beta-D-glucosaminyl)-L-asparagine residue (cpd37401): formula C20H32N4O12R3, charge 1; SMILES *[NH2+][C@@H](CC(=O)N[C@@H]1O[C@H](CO)[C@@H](O[C@@H]2O[C@H](CO)[C@@H](O*)[C@H](O)[C@H]2NC(C)=O)[C@H](O)[C@H]1NC(C)=O)C(*)=O; ChEBI 132529
O-(S-[2R,4R,6R,8R]-2,4,6,8-tetramethyl-very-long-chain fatty acyl-pantetheine-4'-phosphoryl)serine residue (cpd37402): formula C27H49N3O9PR3S, charge 0; SMILES *C[C@@H](C)C[C@@H](C)C[C@@H](C)C[C@@H](C)C(=O)SCCNC(=O)CCNC(=O)[C@H](O)C(C)(C)COP(=O)([O-])OC[C@H]([NH2+]*)C(*)=O; ChEBI 132569
O-(S-[2R,4R,6R]-2,4,6-trimethyl-very-long-chain fatty acyl-pantetheine-4'-phosphoryl)serine residue (cpd37403): formula C24H43N3O9PR3S, charge 0; SMILES *C[C@@H](C)C[C@@H](C)C[C@@H](C)C(=O)SCCNC(=O)CCNC(=O)[C@H](O)C(C)(C)COP(=O)([O-])OC[C@H]([NH2+]*)C(*)=O; ChEBI 132570
3alpha-sulfooxy-5alpha-androstan-17-one (cpd37406): formula C19H29O5S, charge -1; SMILES C[C@]12CC[C@@H](OS(=O)(=O)[O-])C[C@@H]1CC[C@@H]1[C@@H]2CC[C@]2(C)C(=O)CC[C@@H]12; InChIKey ZMITXKRGXGRMKS-HLUDHZFRSA-M; synonyms (3alpha,5alpha)-17-oxoandrostan-3-yl sulfate; 17-oxo-5alpha-androstan-3a-yl sulfate; 17-oxo-5alpha-androstan-3alpha-yl sulfate; androsterone 3alpha-sulfate; androsterone sulfate; androsterone sulfate anion; MetaCyc CPD-21812; ChEBI 133003; reaction: 3-phosphoadenylylsulfate + Androsterone <=> Adenosine 3-5-bisphosphate + H+ + 3alpha-sulfooxy-5alpha-androstan-17-one (rxn54905)
[des-Arg(9)]-bradykinin (cpd37407): formula C44H62N11O10, charge 1; SMILES NC(=[NH2+])NCCC[C@H]([NH3+])C(=O)N1CCC[C@H]1C(=O)N1CCC[C@H]1C(=O)NCC(=O)N[C@@H](Cc1ccccc1)C(=O)N[C@@H](CO)C(=O)N1CCC[C@H]1C(=O)N[C@@H](Cc1ccccc1)C(=O)[O-]; InChIKey VCEHWDBVPZFHAG-POFDKVPJSA-O; synonyms 1-[(2S)-2-azaniumyl-5-{[azaniumyl(imino)methyl]amino}pentanoyl]-L-prolyl-L-prolylglycyl-L-phenylalanyl-L-seryl-N-[(1S)-1-carboxylato-2-phenylethyl]-L-prolinamide; Arg-Pro-Pro-Gly-Phe-Ser-Pro-Phe(1+); L-Arg-L-Pro-L-Pro-Gly-L-Phe-L-Ser-L-Pro-L-Phe(1+); RPPGFSPF(1+); bradykinin(1-8); bradykinin, des-arg(9); ChEBI 133069; reaction: H2O + [des-Arg(9)]-bradykinin <=> L-Phenylalanine + [des-Phe(8), des-Arg(9)]-bradykinin (rxn55482)
(3beta,5alpha,17beta)-3-hydroxy-androstan-17-yl sulfate (cpd37409): formula C19H31O5S, charge -1; SMILES C[C@]12CC[C@@H](O)C[C@@H]1CC[C@@H]1[C@@H]2CC[C@]2(C)[C@@H](OS(=O)(=O)[O-])CC[C@@H]12; InChIKey KWYNDVHEQWYGIL-KHOSGYARSA-M; synonyms 3alpha-hydroxy-5alpha-androstan-17beta-yl sulfate; 5alpha-androstan-3alpha,17beta-diol 17-monosulfate; 5alpha-androstan-3alpha,17beta-diol monosulfate; 5alpha-androstane-3alpha,17beta-diol 17-monosulfate; ChEBI 133105; reaction: NADP + (3beta,5alpha,17beta)-3-hydroxy-androstan-17-yl sulfate <=> NADPH + H+ + 5alpha-dihydrotestosterone sulfate (rxn53429)
12-oxo-(5S)-hydroxy-(6Z,8E,14Z)-eicosatrienoate (cpd37412): formula C20H31O4, charge -1; SMILES CCCCC/C=C\CC(=O)CC/C=C/C=C\[C@@H](O)CCCC(=O)[O-]; InChIKey AHHXLFNPCWCNQF-WWIKSGRJSA-M; synonyms (5S,6Z,8E,14Z)-5-hydroxy-12-oxoicosa-6,8,14-trienoate; 12-oxo-(5S)-hydroxy-(6Z,8E,14Z)-icosatrienoate(1-); ChEBI 133319; reaction: NADH + H+ + 12-Keto-LTB4 => NAD + 12-oxo-(5S)-hydroxy-(6Z,8E,14Z)-eicosatrienoate (rxn53310)
10-hydroxy-(5Z,8Z,11Z,14Z)-eicosatetraenoate (cpd37413): formula C20H31O3, charge -1; SMILES CCCCC/C=C\C/C=C\C(O)/C=C\C/C=C\CCCC(=O)[O-]; InChIKey ZUOCVLADVGGUGH-OVMCANAPSA-M; synonyms (+/-)10-HETE; (5Z,8Z,11Z,14Z)-10-hydroxyicosa-5,8,11,14-tetraenoate; (5Z,8Z,11Z,14Z)-10-hydroxyicosatetraenoate; 10-HETE; 10-hydroxy-(5Z,8Z,11Z,14Z)-icosatetraenoate; 10-hydroxyarachidonate; MetaCyc 10-HETE; ChEBI 133345; reaction: O2 + Arachidonate + reduced [NADPH--hemoprotein reductase] <=> H2O + H+ + 10-hydroxy-(5Z,8Z,11Z,14Z)-eicosatetraenoate + oxidized [NADPH--hemoprotein reductase] (rxn53295)
12-oxo-20-hydroxy-leukotriene B4 (cpd37414): formula C20H29O5, charge -1; SMILES O=C([O-])CCC[C@H](O)/C=C\C=C\C=C\C(=O)C/C=C\CCCCCO; InChIKey CZWPUWRHQBAXJS-RBQYXHKQSA-M; synonyms (5S,6Z,8E,10E,14Z)-5,20-dihydroxy-12-oxoicosa-6,8,10,14-tetraenoate; 12-oxo-20-hydroxy-LTB4(1-); ChEBI 133346; reaction: NADP + 20-OH-LTB4 <=> NADPH + H+ + 12-oxo-20-hydroxy-leukotriene B4 (rxn53100)
2-hydroxyoctanoate (cpd37419): formula C8H15O3, charge -1; SMILES CCCCCCC(O)C(=O)[O-]; InChIKey JKRDADVRIYVCCY-UHFFFAOYSA-M; synonyms 2-hydroxycaprylate; alpha-hydroxycaprylate; alpha-hydroxyoctanoate; ChEBI 133514; reaction: O2 + 2-hydroxyoctanoate => H2O2 + 2-oxooctanoate (rxn56430)
3alpha-hydroxy-5alpha-androstane 17-O-(beta-D-glucuronate) (cpd37420): formula C25H39O8, charge -1; SMILES C[C@]12CC[C@@H](O)C[C@@H]1CC[C@@H]1[C@@H]2CC[C@]2(C)[C@@H](O[C@@H]3O[C@H](C(=O)[O-])[C@@H](O)[C@H](O)[C@H]3O)CC[C@@H]12; InChIKey ZJYZOWMDMWQJIV-WWLGJQRMSA-M; synonyms (3alpha,5alpha,17beta)-3-hydroxyandrostan-17-yl beta-D-glucopyranosiduronate; 3alpha-hydroxy-5alpha-androstan-17beta-yl beta-D-glucopyranosiduronate; 5alpha-androstane-3alpha,17beta-diol 17-glucuronide(1-); 5alpha-androstane-3alpha,17beta-diol 17-glucuronoside(1-); ChEBI 133519; reaction: NADP + 3alpha-hydroxy-5alpha-androstane 17-O-(beta-D-glucuronate) <=> NADPH + H+ + 5alpha-dihydrotestosterone 17-O-(beta-D-glucuronate) (rxn53423)
2-hydroxy-4-methylpentanoate (cpd37421): formula C6H11O3, charge -1; SMILES CC(C)CC(O)C(=O)[O-]; InChIKey LVRFTAZAXQPQHI-UHFFFAOYSA-M; synonyms 2-hydroxyisocaproate; alpha-hydroxyisocaproate; ChEBI 133577; reaction: O2 + 2-hydroxy-4-methylpentanoate => H2O2 + 4MOP (rxn56702)
4-ethylphenyl sulfate (cpd37423): formula C8H9O4S, charge -1; SMILES CCc1ccc(OS(=O)(=O)[O-])cc1; InChIKey DWZGLEPNCRFCEP-UHFFFAOYSA-M; synonyms p-ethylphenyl sulfate(1-); para-ethylphenyl sulfate(1-); ChEBI 133681; reaction: 3-phosphoadenylylsulfate + p-Ethylphenol <=> Adenosine 3-5-bisphosphate + H+ + 4-ethylphenyl sulfate (rxn56957)
2-hydroxyhexanoate (cpd37424): formula C6H11O3, charge -1; SMILES CCCCC(O)C(=O)[O-]; InChIKey NYHNVHGFPZAZGA-UHFFFAOYSA-M; synonyms 2-hydroxycaproate; 2-hydroxyhexanoic acid; alpha-hydroxycaproate; alpha-hydroxyhexanoate; ChEBI 133738; reaction: O2 + 2-hydroxyhexanoate => H2O2 + 2-Oxohexanoate (rxn56700)
(2E)-dodecenal (cpd37425): formula C12H22O, charge 0; SMILES CCCCCCCCC/C=C/C=O; InChIKey SSNZFFBDIMUILS-ZHACJKMWSA-N; synonyms (2E)-dodec-2-enal; (E)-2-dodecen-1-al; (E)-dodec-2-en-1-al; eryngial; trans-2-dodecenal; trans-dodec-2-enal; ChEBI 133741; reaction: NADPH + H+ + (2E)-dodecenal => NADP + Dodecanal (rxn53013)
aurasperone B (cpd37426): formula C32H30O12, charge 0; SMILES COc1cc(OC)c2c(O)c3c(c(-c4c(OC)cc5cc6c(c(O)c5c4OC)C(=O)CC(C)(O)O6)c2c1)OC(C)(O)CC3=O; InChIKey VIFQAHKDYKZMMS-UHFFFAOYSA-N; synonyms 2,2',5,5'-tetrahydroxy-6,6',8,8'-tetramethoxy-2,2'-dimethyl-2,2',3,3'-tetrahydro-4H,4'H-[7,10'-binaphtho[2,3-b]pyran]-4,4'-dione; ChEBI 133756; reaction: NADPH + O2 + H+ + 2 fonsecin B => 2 H2O + NADP + aurasperone B (rxn55330)
prostaglandin A2-S-(R)-glutathione (cpd37427): formula C30H45N3O10S, charge -2; SMILES CCCCC[C@H](O)/C=C/[C@H]1[C@H](SC[C@H](NC(=O)CC[C@H]([NH3+])C(=O)[O-])C(=O)NCC(=O)[O-])CC(=O)[C@@H]1C/C=C\CCCC(=O)[O-]; InChIKey XUKIKVBUXFVHNV-PVBZBVPYSA-L; synonyms (5Z,11alpha,13E,15S)-11-({(2R)-2-{[(4S)-4-azaniumyl-4-carboxylatobutanoyl]amino}-3-[(carboxylatomethyl)amino]-3-oxopropyl}sulfanyl)-15-hydroxy-9-oxoprosta-5,13-dien-1-oate; ChEBI 133768; reaction: GSH + PGA2 <=> prostaglandin A2-S-(R)-glutathione (rxn53016)
prostaglandin A2-S-(S)-glutathione (cpd37428): formula C30H45N3O10S, charge -2; SMILES CCCCC[C@H](O)/C=C/[C@H]1[C@@H](SC[C@H](NC(=O)CC[C@H]([NH3+])C(=O)[O-])C(=O)NCC(=O)[O-])CC(=O)[C@@H]1C/C=C\CCCC(=O)[O-]; InChIKey XUKIKVBUXFVHNV-APJWUDRJSA-L; synonyms (5Z,11beta,13E,15S)-11-({(2R)-2-{[(4S)-4-azaniumyl-4-carboxylatobutanoyl]amino}-3-[(carboxylatomethyl)amino]-3-oxopropyl}sulfanyl)-15-hydroxy-9-oxoprosta-5,13-dien-1-oate; ChEBI 133769; reaction: GSH + PGA2 <=> prostaglandin A2-S-(S)-glutathione (rxn53017)